C1x-C2x:*-*:C1x+C2y-C1x+C2y; C2y-C1y:*-*:C1x+C1z+C2y-C1x+C1z+C2y
KEGG reaction class RC00911 (atom-type changes at the reaction centre, the different atoms and the matched atoms)

[Substrate-product pairs]
* Lathosterol / 5alpha-Cholest-8-en-3beta-ol
* Fecosterol / Episterol
* 4alpha-Methylcholesta-8-en-3beta-ol / Methostenol
* Zymosterol / 5alpha-Cholesta-7,24-dien-3beta-ol
* 24-Methylenelophenol / 4alpha-Methylfecosterol

[Reactions]
* Lathosterol <=> 5alpha-Cholest-8-en-3beta-ol (R03353)
* 4alpha-Methylcholesta-8-en-3beta-ol <=> Methostenol (R04671)
* Zymosterol <=> 5alpha-Cholesta-7,24-dien-3beta-ol (R04804)
* 4alpha-Methylfecosterol <=> 24-Methylenelophenol (R07484)
* Fecosterol <=> Episterol (R07497)

[Pathways]
* Steroid biosynthesis (rn00100)
* Metabolic pathways (rn01100)
* Biosynthesis of secondary metabolites (rn01110)

[Orthologs]
* cholestenol Delta-isomerase [EC:5.3.3.5] (K01824)
* C-8 sterol isomerase [EC:5.-.-.-] (K09829)
